The model for effect of miR-214 on osteoclastogenesis
miR-214 promotes osteoclastogenesis by targeting Pten/PI3k/Akt pathway. Chenyang Zhao, et al. RNA Biol. 2015 Mar;12(3):343-353. PMC4615895, F6

The model for effect of miR-214 on osteoclastogenesis. MiR-214 regulates RANKL-activated PI3K/Akt signaling pathway for osteoclast differentiation through targeting Pten.

Automatic matches of the figure's words to Homo sapiens gene names (unchecked): PDK1, PDK2, PTEN
